MNXR122924: beta-ketoacyl-[acyl-carrier-protein] synthase I

Reaction: malonyl-CoA + H(+) + O-(S-octanoylpantetheine-4'-phosphoryl)-L-serine residue = CO2 + CoA + O-(S-3-oxodecanoylpantetheine-4'-phosphoryl)-L-serine residue
Mass and charge balanced.
EC numbers: 2.3.1.41 (beta-ketoacyl-[acyl-carrier-protein] synthase I); 2.3.1.85 (fatty-acid synthase system); 2.3.1.86 (fatty-acyl-CoA synthase system)

The same reaction in each source database:
- MetaCyc RXN-9651: an octanoyl-[acp] + malonyl-CoA + H+ => a 3-oxodecanoyl-[acp] + CO2 + coenzyme A
- MetaCyc RXN66-626: an octanoyl-[acp domain within a fatty acid synthase] + malonyl-CoA + H+ => a 3-oxodecanoyl-[acp domain within a fatty acid synthase] + CO2 + coenzyme A
